Olfr48 (MGI:MGI:1333765)
GO-CAM causal activity model. Organism: Mus musculus.

Annotated activities:
- Or4c58 acts causally upstream of or within sensory perception of smell [sequence alignment: PMID 14611657]
- Or4c58 acts causally upstream of or within G protein-coupled receptor signaling pathway [sequence alignment: PMID 14611657]
- Or4c58 has olfactory receptor activity [sequence alignment: PMID 14611657]
Other statements:
- Or4c58 (located in membrane) [sequence alignment: PMID 14611657]